Olfr979 (MGI:MGI:3030813)
Organism: Mus musculus
Type: Gene Ontology causal activity model

Annotated activities:
- Or10g9 acts causally upstream of or within G protein-coupled receptor signaling pathway [PMID 14611657]
- Or10g9 acts causally upstream of or within sensory perception of smell [PMID 14611657]
- Or10g9 has olfactory receptor activity [PMID 14611657]
Other statements:
- Or10g9 (located in membrane) [PMID 14611657]